L-Tyrosyl-tRNA(Tyr)
KEGG compound C02839

Properties
  Formula: C24H30N6O12PR(C5H8O6PR)n

Reactions
  ATP + L-Tyrosine + tRNA(Tyr) <=> AMP + Diphosphate + L-Tyrosyl-tRNA(Tyr) (R02918, EC 6.1.1.1)
  L-Tyrosyl-tRNA(Tyr) <=> [Thyroglobulin]-L-tyrosine (R08519)
  2 L-Tyrosyl-tRNA(Tyr) <=> 2 tRNA(Tyr) + Cyclo(L-tyrosyl-L-tyrosyl) (R10335, EC 2.3.2.21)

Pathways
  Aminoacyl-tRNA biosynthesis (map00970)

Comment
  Generic compound in reaction hierarchy

Cross-references
  PubChem: 5781
  ChEBI: 29161
